Organism: Homo sapiens
Source: DisGeNet, disease

Members (5):
- CCND1, FBXW7, SIRT1, SPRTN, SULT1A1

Category: Genomic Instability